calidoustenes biosynthetic gene cluster (FunBGCs FBGC00151)

Organism: Aspergillus calidoustus SF006504
Core enzymes: HR-PKS, TC (AstC)

Genes, in cluster order
- drtA (ASPCAL02977; CEN60541.1): polyketide synthase DrtA
- drtB (ASPCAL02978; CEN60542.1): HAD-like terpene cyclase DrtB
- drtC (ASPCAL02979; CEN60543.1): FAD-dependent monooxygenase DrtC
- drtD (ASPCAL02980; CEN60544.1): cytochrome P450 monooxygenase DrtD
- drtE (ASPCAL02981; CEN60545.1): acyltransferase DrtE
- drtF (ASPCAL02982; CEN60546.1): short-chain dehydrogenase/reductase DrtF

References: PMID 34468074, doi:10.1002/anie.202108970